microRNA: hsa-miR-3928-5p
Species: Homo sapiens
Database: miRTarBase
Content: experimentally tested microRNA to target interactions; genes are those of the organism named

Weak evidence from HITS-CLIP, PMID 19536157 (4):
ALKBH3 MIA3 SOWAHA SSH3

Weak evidence from HITS-CLIP, PMID 23313552 (5):
- DNAJC3 (DnaJ heat shock protein family (Hsp40) member C3)
- MEAF6 (MYST/Esa1 associated factor 6)
- NR3C1 (nuclear receptor subfamily 3 group C member 1)
- PTBP1 (polypyrimidine tract binding protein 1)
- SRD5A3 (steroid 5 alpha-reductase 3)

Weak evidence from HITS-CLIP, PMID 23706177 (1):
DUSP19

Weak evidence from HITS-CLIP, PMID 23824327 (5):
CARNMT1, EIF4EBP2, FHDC1, TIPRL, TLX1

Weak evidence from PAR-CLIP, PMID 20371350 (3):
ZBED3 IGFBP5 ROBO4

Weak evidence from PAR-CLIP, PMID 21572407 (7):
SNX10 ARSK SH3GLB1 PPP6R1 RUFY2 AMOT ADIPOR2

Weak evidence from PAR-CLIP, PMID 22012620 (1):
- RNF213 (ring finger protein 213)

Weak evidence from PAR-CLIP, PMID 22100165 (10):
- CDX1 (caudal type homeobox 1)
- ENTPD7 (ectonucleoside triphosphate diphosphohydrolase 7)
- NAPEPLD (N-acyl phosphatidylethanolamine phospholipase D)
- POLDIP2 (DNA polymerase delta interacting protein 2)
- SRSF11 (serine and arginine rich splicing factor 11)
- SYT9 (synaptotagmin 9)
- TSPYL1 (TSPY like 1)
- ZNF264 (zinc finger protein 264)
- ZNF525 (zinc finger protein 525)
- ZNF701 (zinc finger protein 701)

Weak evidence from PAR-CLIP, PMID 22291592 (2):
PRELID2, CCR6

Weak evidence from PAR-CLIP, PMID 23446348 (4):
ARID2, MCTS1, TSLIG2, UBR1

Weak evidence from PAR-CLIP, PMID 23592263 (10):
RAB6C, MSX2, YOD1, KANSL1, HMGB2, SETD1B, CAVIN1, TXNDC5, HSPA4, DDX19A

Weak evidence from PAR-CLIP, PMID 24398324 (1):
LITAF

Weak evidence from PAR-CLIP, PMID 26701625 (5):
- AMBRA1 (autophagy and beclin 1 regulator 1)
- ARHGAP39 (Rho GTPase activating protein 39)
- RBFOX2 (RNA binding fox-1 homolog 2)
- DIAPH1 (diaphanous related formin 1)
- TTL (tubulin tyrosine ligase)

Weak evidence from PAR-CLIP, PMID 27292025 (5):
NSG2, POLG, JAGN1, PRR13, C3
